Category: TNF receptor-associated factor
Organism: Homo sapiens
Source: UniProt family, family

Members (5):
1. TRAF2, TRAF3, TRAF4, TRAF5, TRAF6